Relations of Homo sapiens PTPN1 in Comparative Toxicogenomics Database, through Pathway Commons
Gene-to-gene relations here were derived automatically, often by joining two papers through a shared chemical. They need not mean that one gene acts on the other.

PTPN1 changes the state of EIF2AK3 [PMID 28359145]; EIF2S1 [PMID 28359145].
PTPN1 controls consumption of 4-nitrophenyl phosphate [PMID 24287560].
PTPN1 has its expression controlled by INS [PMID 8244979]; NFE2L2 [PMID 22917016].
PTPN1 has its state changed by AS3MT [PMID 22771847, 22868225, 22955273, 25194983, 25349987, 29859237]; EGF [PMID 7693694, 9355745, 9624118, 11297536, 11864611, 12802338 and 2 more]; GSTO1 [PMID 12928150, 16930657, 22771847]; N6AMT1 [PMID 21193388, 22771847].
PTPN1 is affected by (+)-catechin [PMID 24763279]; 1,2-naphthoquinone [PMID 24067727, 33814511]; 1,4-benzoquinone [PMID 33814511]; 1,4-naphthoquinone [PMID 33814511]; 1-chloro-2,4-dinitrobenzene; 17beta-estradiol [PMID 22574217]; 2,3,7,8-tetrachlorodibenzodioxine [PMID 12377990]; 2-methylcholine [PMID 21179406]; 4,4'-sulfonyldiphenol [PMID 31601247]; 4-hydroxynon-2-enal [PMID 12419474]; 9,10-phenanthroquinone [PMID 32493877]; Aflatoxin B2 alpha [PMID 30157460]; Arsenic Trioxide [PMID 22521957, 32337366]; Copper [PMID 20383386]; Cryptotanshinone [PMID 29031618]; Didymin [PMID 30928401]; Dithiothreitol [PMID 32493877]; FR900359 [PMID 37730182]; LY294002 [PMID 12710931]; N(alpha)-methyl-L-tryptophan [PMID 31054353]; N-acetyl-L-cysteine [PMID 22917016, 32337366]; N-methyl-4-phenylpyridinium; Resveratrol; Rosiglitazone [PMID 22917016]; Sanggenon C [PMID 16356713].
PTPN1 is affected by Sanggenon G [PMID 16356713]; Schiff base [PMID 22864521]; Thiazolidines analog [PMID 24287560]; Ursonic acid [PMID 36933777]; Zinc deficiency [PMID 14644152]; acrolein [PMID 17655273]; aflatoxin B1 [PMID 30157460]; androgen [PMID 16652382]; anthranilic acid [PMID 22864521]; aristolochic acid A [PMID 33212167]; benzo[a]pyrene [PMID 30157460]; benzo[a]pyrene diol epoxide I [PMID 19150397]; benzoic acid [PMID 24287560]; bisphenol F [PMID 34186270]; calcitriol [PMID 16002434]; chloropicrin [PMID 26352163]; coumestrol [PMID 19167446]; dimethylarsinous acid [PMID 22771847]; disodium selenite [PMID 22366233]; fucosterol [PMID 23994501]; fulvestrant [PMID 31601247]; isosilybin A; ivermectin [PMID 32959892]; metformin [PMID 30928401]; methylarsonous acid [PMID 22771847].
PTPN1 is affected by methylglyoxal [PMID 22917016]; methylmercury chloride [PMID 28958600]; molybdate [PMID 34320920]; morin [PMID 29175190]; mulberrofuran C [PMID 16356713]; organometallic compound; pamidronate [PMID 32337366]; procyanidin B1 [PMID 33992895]; procyanidin B2 [PMID 33992895]; ribonucleotide; rotenone [PMID 33512557]; selenic acid [PMID 22366233]; silibinin; tetrathiomolybdate(2-) [PMID 18480265]; tungsten [PMID 34320920]; tunicamycin [PMID 29453283]; ursolic acid [PMID 27085377, 29175190, 30160205, 36933777]; valproic acid [PMID 20546886, 23179753]; vanadyl sulfate [PMID 10460753]; vorinostat [PMID 26238599]; zinc sulfate [PMID 10460753].